Increase, DNA strand breaks leads to Increase, Cell injury/death
Key event relationship 3797, AOP-Wiki
Upstream event: Increase, DNA strand breaks
Downstream event: Increase, Cell injury/death

Taxa (evidence): humans (high), mammals (high), fish (high), crustaceans (moderate), green algae (moderate)
Life stages: All life stages (moderate)
Sex: Unspecific (moderate)

Part of:
- Increase in reactive oxygen species leading to growth inhibition via oxidative DNA damage and cell death (AOP 325)

Description:
This KER describes the causal relationship whereby increased DNA strand breaks lead to increased cell injury/death. DNA strand breaks include single-strand breaks and double-strand breaks; double-strand breaks are generally considered the more cytotoxic lesion because they can compromise chromosome integrity when unrepaired or misrepaired. Cells respond to strand breaks through DNA damage response pathways that detect DNA lesions, activate checkpoint kinases, arrest the cell cycle, coordinate repair, and determine cell fate. When the number, complexity, persistence, or chromosomal context of strand breaks exceeds the capacity for accurate repair, DNA damage signaling can shift from repair and survival toward apoptosis, necrosis, mitotic catastrophe, or other forms of cellular injury and death (Norbury and Zhivotovsky, 2004; Roos and Kaina, 2006; Jackson and Bartek, 2009; Surova and Zhivotovsky, 2013).
Within the ROS-growth AOP network, this KER represents an alternative downstream route from oxidative DNA damage toward growth impairment through cell loss rather than through reduced cell proliferation. It is most relevant when DNA strand breaks are sufficiently severe, persistent, or poorly repaired to compromise cell viability. The relationship is not stressor-specific and can be triggered by ionizing radiation, oxidative stress, redox-active chemicals, metals, nanoparticles, or endogenous processes that generate strand breaks directly or indirectly.

Evidence collection:
Evidence for this KER was assembled using the same AI-human hybrid workflow applied to the ROS-growth AOP network. Search terms were developed for both KEs and included DNA strand breaks, DNA double-strand breaks, DNA single-strand breaks, comet assay, gamma-H2AX, DNA damage response, ATM, ATR, p53, apoptosis, necrosis, cell injury, cytotoxicity, cell viability, oxidative stress, radiation, hydrogen peroxide, metals, nanoparticles, aquatic organisms, fish embryos, bivalves, and mammalian cells. AOP-helpFinder and targeted literature searches were used to identify studies reporting co-occurrence of DNA strand break measurements and cell injury/death-related endpoints. Records were prioritized when they reported dose/concentration, exposure duration, biological system, and evidence relevant to dose-response, temporal, or incidence concordance.
LLM-assisted screening was used to extract study metadata and provisional weight-of-evidence indicators, including whether DNA strand breaks occurred at lower or similar concentrations than cell injury/death, whether DNA damage preceded cytotoxicity, and whether intervention or repair evidence supported causality. All LLM outputs were checked manually against the original literature before inclusion. Mechanistic reviews were used to support biological plausibility, while primary studies were used where possible for empirical support. Evidence from the broader ROS-growth concordance table was used to identify taxa and stressors relevant to this KER.

Biological plausibility:
Evidence call | Rationale and supporting evidence
High | The biological plausibility of this KER is high. DNA strand breaks, especially double-strand breaks, are recognized by DNA damage response pathways involving sensor and signaling proteins such as ATM, ATR, CHK1/CHK2, and p53. These pathways initially promote cell-cycle arrest and repair, but persistent or excessive damage can activate apoptosis and other cell death programs. DNA damage-induced apoptosis and other modes of cell death are extensively described and broadly accepted in mammalian cell biology (Norbury and Zhivotovsky, 2004; Roos and Kaina, 2006; Jackson and Bartek, 2009; Ciccia and Elledge, 2010; Surova and Zhivotovsky, 2013).
Mechanistically, the downstream response depends on the balance between repair capacity and damage severity. Repairable strand breaks may result in transient checkpoint activation and survival, whereas extensive or irreparable damage can induce mitochondrial apoptosis, caspase activation, necrosis, mitotic catastrophe, or senescence-associated injury. Thus, the KER is biologically plausible but conditional on damage persistence, repair capacity, cell-cycle context, and cell type.

Empirical evidence:
Evidence call | Rationale and supporting evidence
Moderate | Empirical support is moderate. Multiple studies show co-occurrence or concordance of DNA strand breaks and cellular injury-related outcomes, but the available evidence is often stressor- and system-specific and does not always include direct manipulation of DNA strand breaks as an isolated upstream event. In isolated Mytilus edulis digestive gland cells, comet assay-detectable strand breakage was observed after exposure to genotoxic agents, with the assay shown to detect strand breaks at subcytotoxic concentrations, supporting temporal and dose logic in which DNA damage can occur before overt cytotoxicity (Mitchelmore et al., 1998). In Crassostrea gigas embryos, comet assay genotoxicity and embryotoxicity were measured in parallel after contaminant exposure, supporting concordance between DNA damage and abnormal development or injury-related outcomes (Wessel et al., 2007). More broadly, genotoxic stress and radiation studies support the progression from strand break formation and DNA damage response activation toward impaired cellular or organismal outcomes (Han et al., 2014; Quevedo et al., 2021).
The empirical evidence is not classified as high because many studies measure DNA strand breaks and cytotoxicity or cell injury in parallel without establishing direct causality, and because DNA strand breaks can also lead to repair and survival rather than death. In addition, some environmentally relevant studies report downstream outcomes such as abnormal development, growth impairment, or repair signaling rather than direct measurement of cell death.

Uncertainties and inconsistencies:
The principal uncertainty is that DNA strand breaks do not inevitably lead to cell injury/death. Cells can repair strand breaks accurately, tolerate transient checkpoint activation, or enter non-lethal outcomes such as senescence. The threshold for transition from repair to cell death is influenced by the number and complexity of strand breaks, whether lesions occur during replication, chromatin context, repair pathway competence, p53 status, energetic state, and the ability to activate apoptosis. Evidence from Scenedesmus quadricauda indicates that DNA damage during G2 did not necessarily affect cell-cycle progression, illustrating that DNA damage responses can differ among taxa and cell-cycle contexts (Hlavová et al., 2011).
Additional uncertainty arises because comet assay endpoints detect strand break-like migration that may reflect a mixture of direct strand breaks, alkali-labile sites, repair intermediates, and oxidative base damage. Therefore, empirical studies using comet assay data must be interpreted in light of assay design, repair-enzyme modification, cytotoxicity controls, and exposure duration.

Known modulating factors:
Modulating factor | Details | Effect on this KER | References
DNA repair capacity | Capacity of base excision repair, single-strand break repair, homologous recombination, and non-homologous end joining. | Higher repair capacity reduces the probability that strand breaks persist long enough to trigger cell injury/death; impaired repair increases sensitivity. | Jackson and Bartek, 2009; Ciccia and Elledge, 2010
p53 and checkpoint status | Integrity of p53, ATM/ATR, CHK1/CHK2, and related checkpoint signaling. | Functional checkpoint and p53 signaling can either promote repair and survival or trigger apoptosis when damage is severe; defective signaling may alter the mode and timing of cell death. | Norbury and Zhivotovsky, 2004; Roos and Kaina, 2006; Surova and Zhivotovsky, 2013
Cell-cycle phase and proliferation rate | Cells in S phase or G2/M may be more vulnerable to replication-associated conversion of lesions into double-strand breaks or mitotic catastrophe. | Rapidly proliferating cells may show stronger progression from DNA strand breaks to death or growth impairment than quiescent cells. | Roos and Kaina, 2006; Hlavová et al., 2011
Damage severity and persistence | Number, complexity, and repairability of strand breaks; repeated or chronic exposure. | Greater or persistent strand break burden increases probability of transition from repair to apoptosis, necrosis, or mitotic catastrophe. | Norbury and Zhivotovsky, 2004; Roos and Kaina, 2006
Cell type and tissue context | Intrinsic apoptosis competence, metabolic state, antioxidant capacity, and tissue-specific repair background. | Can alter the threshold, time course, and mode of cell injury/death following DNA strand breaks. | Surova and Zhivotovsky, 2013

Quantitative understanding:
Quantitative understanding of this KER is low to moderate. There is strong qualitative and semi-quantitative evidence that larger, more persistent, or less repairable DNA strand break burdens increase the probability of cell injury/death. Dose-response relationships can be observed in individual experimental systems, particularly where comet assay or gamma-H2AX measurements are paired with viability, apoptosis, or cytotoxicity endpoints. However, the response-response relationship is not yet generalizable across taxa, cell types, stressors, and assay methods. The downstream outcome depends strongly on repair capacity, cell-cycle phase, p53 status, metabolic state, and exposure duration.
For application of this KER, quantitative interpretation should therefore be system-specific. A measured increase in DNA strand breaks can be interpreted as increasing the likelihood of cell injury/death when damage is persistent, repair capacity is exceeded, or strand breaks are accompanied by DNA damage response activation and declining viability. General quantitative thresholds applicable across the full biological domain of the KER are not currently available.

Taxonomic applicability:
The domain of applicability of this KER is broad but conditional. It is applicable to cells and organisms in which DNA strand break detection, checkpoint signaling, DNA repair, and cell death pathways are functional. The relationship is expected to apply across vertebrates and many invertebrates, and it is particularly relevant in proliferative tissues, embryonic or larval stages, and systems exposed to persistent oxidative or genotoxic stress. The KER is not sex-specific. Taxonomic extrapolation is supported by the conservation of DNA damage response logic across eukaryotes, but quantitative predictions should be made cautiously because repair capacity, apoptotic competence, and stress tolerance vary among taxa and life stages.

References:
AOP-Wiki. 2026. Relationship 3797: Increase, DNA strand breaks leads to Cell injury/death. Available at: https://aopwiki.org/relationships/3797. Accessed 14 May 2026.
Ciccia A, Elledge SJ. 2010. The DNA damage response: making it safe to play with knives. Molecular Cell 40:179-204. https://doi.org/10.1016/j.molcel.2010.09.019.
Han J, Won EJ, Lee BY, Hwang UK, Kim IC, Yim JH, Leung KMY, Lee JS. 2014. Gamma rays induce DNA damage and oxidative stress associated with impaired growth and reproduction in the copepod Tigriopus japonicus. Aquatic Toxicology 152:264-272. https://doi.org/10.1016/j.aquatox.2014.04.005.
Hlavová M, Čížková M, Vítová M, Bišová K, Zachleder V. 2011. DNA damage during G2 phase does not affect cell cycle progression of the green alga Scenedesmus quadricauda. PLoS ONE 6(5):e19626. https://doi.org/10.1371/journal.pone.0019626.
Jackson SP, Bartek J. 2009. The DNA-damage response in human biology and disease. Nature 461:1071-1078. https://doi.org/10.1038/nature08467.
Mitchelmore CL, Birmelin C, Livingstone DR, Chipman JK. 1998. Detection of DNA strand breaks in isolated mussel (Mytilus edulis L.) digestive gland cells using the comet assay. Ecotoxicology and Environmental Safety 41:51-58. https://doi.org/10.1006/eesa.1998.1669.
Mitchelmore CL, Chipman JK. 1998. DNA strand breakage in aquatic organisms and the potential value of the comet assay in environmental monitoring. Mutation Research 399:135-147. https://doi.org/10.1016/S0027-5107(97)00252-2.
Norbury CJ, Zhivotovsky B. 2004. DNA damage-induced apoptosis. Oncogene 23:2797-2808. https://doi.org/10.1038/sj.onc.1207532.
Quevedo AC, Lynch I, Valsami-Jones E. 2021. Cellular repair mechanisms triggered by exposure to silver nanoparticles and ionic silver in embryonic zebrafish cells. Environmental Science: Nano 8:2507-2522. https://doi.org/10.1039/D1EN00422K.
Roos WP, Kaina B. 2006. DNA damage-induced cell death by apoptosis. Trends in Molecular Medicine 12:440-450. https://doi.org/10.1016/j.molmed.2006.07.007.
Surova O, Zhivotovsky B. 2013. Various modes of cell death induced by DNA damage. Oncogene 32:3789-3797. https://doi.org/10.1038/onc.2012.556.
Wessel N, Rousseau S, Caisey X, Quiniou F, Akcha F. 2007. Investigating the relationship between embryotoxic and genotoxic effects of benzo[a]pyrene, 17alpha-ethinylestradiol and endosulfan on Crassostrea gigas embryos. Aquatic Toxicology 85:133-142. https://doi.org/10.1016/j.aquatox.2007.08.007.